IscR - Clostridia-3
Clostridia-3, RegPrecise 3

Biological process: Iron-sulfur cluster biogenesis
Effector: Iron-sulfur cluster redox state
Regulator family: Rrf2
Regulator type: Transcription factor
Regulation mode: repressor
Genomes: Dorea formicigenerans ATCC 27755 (4 genes); Dorea longicatena DSM 13814 (5 genes); Clostridium scindens ATCC 35704 (4 genes); Ruminococcus gnavus ATCC 29149 (4 genes); Ruminococcus lactaris ATCC 29176 (4 genes); Bryantella formatexigens DSM 14469 (4 genes); Clostridium nexile DSM 1787 (4 genes); Eubacterium rectale ATCC 33656 (4 genes); Blautia hansenii DSM 20583 (4 genes)
Most common sites: TAAATCCCCAGTATTTTGCTAGGGATTGG, AAAAATCCTAGTAAAATACTGGGGATTAA, AGAAATCCTAGCAAATTGCTAGGAATTAA, GGAAATCCTAGTAAAACAATAGGGATTGG, GAAAATCCTAGTACAATACTAGGGATAAT, AGAAATCCGAGTAATTTAGTAGGATTTAA

Regulated gene orthologs, most conserved first:
- iscR (Iron-sulfur cluster assembly transcription factor IscR): 9 of 9 genomes (DORFOR_01426, DORLON_02444, CLOSCI_01399, RUMGNA_01751, RUMLAC_01913, BRYFOR_01246, CLONEX_03012, EUBREC_0307, BLAHAN_03017)
- iscS (Cysteine desulfurase (EC 2.8.1.7)): 9 of 9 genomes (DORFOR_01427, DORLON_02442, CLOSCI_01400, RUMGNA_01752, RUMLAC_01914, BRYFOR_01247, CLONEX_03011, EUBREC_0308, BLAHAN_03016)
- iscU (Iron-sulfur cluster assembly scaffold protein IscU/NifU-like): 9 of 9 genomes (DORFOR_01428, DORLON_02441, CLOSCI_01401, RUMGNA_01753, RUMLAC_01915, BRYFOR_01248, CLONEX_03010, EUBREC_0309, BLAHAN_03015)
- trmU (tRNA (5-methylaminomethyl-2-thiouridylate)-methyltransferase (EC 2.1.1.61)): 9 of 9 genomes (DORFOR_01429, DORLON_02440, CLOSCI_01402, RUMGNA_01754, RUMLAC_01916, BRYFOR_01249, CLONEX_03009, EUBREC_0310, BLAHAN_03014)
